LYPLA2, lysophospholipase II (Homo sapiens)
===========================================

Lipid-related gene in the LIPID MAPS Proteome Database (LMP002702). Gene ID 11313. UniProt O95372.

Synonyms: APT-2; DJ886K2.4
Alternate names: acyl-protein thioesterase 2; LPL-II; lysoPLA II
Map Location: 1p36.11
EC Number: 3.1.2.-
Summary: Lysophospholipases are enzymes that act on biological membranes to regulate the multifunctional lysophospholipids. There are alternatively spliced transcript variants described for this gene but the full length nature is not known yet. [provided by RefSeq, Jul 2008]
Catalytic Activity: Palmitoyl-protein + H(2)O = palmitate + protein.
Function: May hydrolyze fatty acids from S-acylated cysteine residues in proteins such as trimeric G alpha proteins or HRAS. Has lysophospholipase activity (By similarity). Deacylates GAP43.
Similarity: Belongs to the AB hydrolase superfamily. AB hydrolase 2 family.
Subcellular Location: Cytoplasm .
KEGG pathways: Glycerophospholipid metabolism
GO function: hydrolase activity (IEA)
GO process: fatty acid metabolic process (IEA)
GO component: cytoplasm (IEA); extracellular vesicular exosome (IDA)
Domains: Alpha/Beta hydrolase fold; Phospholipase/carboxylesterase/thioesterase